Regulator: D-glyceraldehyde 3-phosphate(2-)
Type: small molecule
Organism: Homo sapiens
Identifier: CHEBI:59776

Targets:
1. D-glyceraldehyde 3-phosphate(2-) (small molecule) up-regulates the quantity of 3-phosphonato-D-glyceroyl phosphate(4-) (small molecule) as its precursor. PMID 11724794
2. D-glyceraldehyde 3-phosphate(2-) (small molecule) up-regulates the quantity of D-erythrose 4-phosphate(2-) (small molecule) as its precursor. PMID 19401148
3. D-glyceraldehyde 3-phosphate(2-) (small molecule) up-regulates the quantity of β-D-fructose 6-phosphate (small molecule) as its precursor. PMID 19401148